Data on one enzyme class from the literature (BRENDA) (part 2 of 17)
Reaction: D-glyceraldehyde 3-phosphate + phosphate + NAD+ = 3-phospho-D-glyceroyl phosphate + NADH + H+
KM in Homo sapiens: 0.01 mM for NADH [Lambeir 1991]; 0.05 mM for NAD+ [Lambeir 1991]; 0.07 mM for D-glyceraldehyde 3-phosphate [Lambeir 1991]; 0.14 mM for 3-phospho-D-glyceroyl phosphate [Lambeir 1991]; 0.002 mM for 3-phospho-D-glyceroyl phosphate (enzyme form E6.8, pH 7) [Ryzlak 1988]; 0.01 mM for NAD+ (enzyme form E8.5, pH 9) [Ryzlak 1988]; 0.01 mM for 1,3-diphosphoglyceric acid (enzyme form E6.6, pH 7) [Ryzlak 1988]; 0.012 mM for 1,3-diphosphoglyceric acid (enzyme form E8.5, pH 7) [Ryzlak 1988]; 0.018 mM for 1,3-diphosphoglyceric acid (enzyme form E9.0, pH 7) [Ryzlak 1988]; 0.02 mM for NAD+ (enzyme form E9.0, pH 9) [Ryzlak 1988]; 0.027 mM for NAD+ (enzyme form E6.8, pH 9) [Ryzlak 1988]; 0.032 mM for 3-phospho-D-glyceroyl phosphate (enzyme form E9.0, pH 9) [Ryzlak 1988]; 0.035 mM for 3-phospho-D-glyceroyl phosphate (enzyme form E8.5, pH 9) [Ryzlak 1988]; 0.042 mM for 3-phospho-D-glyceroyl phosphate (enzyme form E6.6, pH 9) [Ryzlak 1988]; 0.1 mM for DL-glyceraldehyde (enzyme form E8.5, pH 7) [Ryzlak 1988]; 0.119 mM for erythrose 4-phosphate (enzyme form E8.5, pH 7) [Ryzlak 1988]; 0.127 mM for erythrose 4-phosphate (enzyme form E9.0, pH 7) [Ryzlak 1988]; 0.143 mM for NAD+ (enzyme form E6.6, pH 9) [Ryzlak 1988]; 0.172 mM for 3-phospho-D-glyceroyl phosphate (enzyme form E6.8, pH 9) [Ryzlak 1988]; 0.022 mM for NAD+ (in 50 mM glycine, 50 mM potassium phosphate, 5 mM EDTA, pH 9.0) [Shchutskaya 2008]; 0.77 mM for D-glyceraldehyde 3-phosphate (in 50 mM glycine, 50 mM potassium phosphate, 5 mM EDTA, pH 9.0) [Shchutskaya 2008]; 0.0178 mM for NAD+ (pH 8.5, 25°C) [Mountassif 2009]; 0.0207 mM for D-glyceraldehyde 3-phosphate (pH 8.5, 25°C) [Mountassif 2009]; 0.035 mM for NAD+ (pH 7.3, enzyme isolated of sarcoma tissue) [Patra 2009]; 0.036 mM for NAD+ (pH 8.0, enzyme isolated of sarcoma tissue) [Patra 2009]; 0.04 mM for NAD+ (pH 8.8, enzyme isolated of sarcoma tissue) [Patra 2009]; 0.047 mM for NAD+ (pH 8.8, enzyme isolated of healthy patients) [Patra 2009]; 0.062 mM for NAD+ (pH 8.0, enzyme isolated of healthy patients) [Patra 2009]; 0.071 mM for NAD+ (pH 7.3, enzyme isolated of healthy patients) [Patra 2009]; 0.087 mM for D-glyceraldehyde 3-phosphate (pH 7.3, enzyme isolated of sarcoma tissue) [Patra 2009]; 0.089 mM for D-glyceraldehyde 3-phosphate (pH 8.0, enzyme isolated of sarcoma tissue) [Patra 2009]; 0.11 mM for D-glyceraldehyde 3-phosphate (pH 8.8, enzyme isolated of sarcoma tissue) [Patra 2009]; 0.149 mM for D-glyceraldehyde 3-phosphate (pH 7.3, enzyme isolated of healthy patients) [Patra 2009]
KM in Homo sapiens: 0.159 mM for D-glyceraldehyde 3-phosphate (pH 8.0, enzyme isolated of healthy patients) [Patra 2009]; 0.16 mM for D-glyceraldehyde 3-phosphate (pH 8.8, enzyme isolated of healthy patients) [Patra 2009]; 4 mM for phosphate (pH 8.8, enzyme isolated of healthy patients) [Patra 2009]; 9.9 mM for phosphate (pH 8.8, enzyme isolated of sarcoma tissue) [Patra 2009]; 0.00025 mM for D-glyceraldehyde 3-phosphate (wild-type, pH 8.5, 25°C) [Chaikuad 2011]; 0.00046 mM for D-glyceraldehyde 3-phosphate (N-terminally truncated mutant, pH 8.5, 25°C) [Chaikuad 2011]; 0.035 mM for NAD+ (N-terminally truncated mutant, pH 8.5, 25°C) [Chaikuad 2011]; 0.1 mM for NAD+ (wild-type, pH 8.5, 25°C) [Chaikuad 2011]; 0.25 mM for D-glyceraldehyde 3-phosphate (glyceraldehyde-3-phosphate dehydrogenase, in 10 mM sodium diphosphate, 20 mM sodium phosphate (pH 8.5), 0.003 mM dithiothreitol and 10 mM sodium arsenate, at 25°C) [Chaikuad 2011]; 0.46 mM for D-glyceraldehyde 3-phosphate (recombinant, highly soluble form of sperm-specific glyceraldehyde-3-phosphate dehydrogenase truncated at the N-terminus, in 10 mM sodium diphosphate, 20 mM sodium phosphate (pH 8.5), 0.003 mM dithiothreitol and 10 mM sodium arsenate, at 25°C) [Chaikuad 2011]; 35 mM for NAD+ (recombinant, highly soluble form of sperm-specific glyceraldehyde-3-phosphate dehydrogenase truncated at the N-terminus, in 10 mM sodium diphosphate, 20 mM sodium phosphate (pH 8.5), 0.003 mM dithiothreitol and 10 mM sodium arsenate, at 25°C) [Chaikuad 2011]; 100 mM for NAD+ (glyceraldehyde-3-phosphate dehydrogenase, in 10 mM sodium diphosphate, 20 mM sodium phosphate (pH 8.5), 0.003 mM dithiothreitol and 10 mM sodium arsenate, at 25°C) [Chaikuad 2011]; 0.16 mM for D-glyceraldehyde 3-phosphate (free enzyme, at pH 8.6 and 25°C) [Guido 2010]; 0.16 mM for D-glyceraldehyde 3-phosphate (free enzyme,25°C, pH 8.6) [Guido 2010]; 0.18 mM for NAD+ (free enzyme, at pH 8.6 and 25°C) [Guido 2010]; 0.18 mM for NAD+ (free enzyme,25°C, pH 8.6) [Guido 2010]; 0.75 mM for NAD+ (immobilized enzyme reactor, at pH 8.6 and 25°C) [Guido 2010]; 0.75 mM for NAD+ (enzyme covalently immobilized onto an electrophoresis fused-silica capillary, 25°C, pH 8.6) [Guido 2010]; 3.7 mM for D-glyceraldehyde 3-phosphate (immobilized enzyme reactor, at pH 8.6 and 25°C) [Guido 2010]; 3.7 mM for D-glyceraldehyde 3-phosphate (enzyme covalently immobilized onto an electrophoresis fused-silica capillary, 25°C, pH 8.6) [Guido 2010]; kinetics, overview [Kuravsky 2015]; the sperm-specific isoenzyme of glyceraldehyde-3-phosphate dehydrogenase exhibits strong positive cooperativity in coenzyme binding, kinetics, overview [Kuravsky 2015]
KM in Homo sapiens: 0.097 mM for D-glyceraldehyde 3-phosphate (recombinant dN-GAPDS enzyme, pH 8.9, 20°C) [Kuravsky 2015]; 0.24 mM for D-glyceraldehyde 3-phosphate (recombinant dN-GAPDS enzyme mutant D311N, pH 8.9, 20°C) [Kuravsky 2015]; 0.27 mM for D-glyceraldehyde 3-phosphate (recombinant wild-type enzyme, pH 8.9, 20°C) [Kuravsky 2015]
kcat in Homo sapiens: 199 s-1 for NAD+ (wild-type, pH 8.5, 25°C) [Chaikuad 2011]; 199 s-1 for D-glyceraldehyde 3-phosphate (glyceraldehyde-3-phosphate dehydrogenase, in 10 mM sodium diphosphate, 20 mM sodium phosphate (pH 8.5), 0.003 mM dithiothreitol and 10 mM sodium arsenate, at 25°C) [Chaikuad 2011]; 234 s-1 for D-glyceraldehyde 3-phosphate (recombinant, highly soluble form of sperm-specific glyceraldehyde-3-phosphate dehydrogenase truncated at the N-terminus, in 10 mM sodium diphosphate, 20 mM sodium phosphate (pH 8.5), 0.003 mM dithiothreitol and 10 mM sodium arsenate, at 25°C) [Chaikuad 2011]; 234 s-1 for NAD+ (N-terminally truncated mutant, pH 8.5, 25°C) [Chaikuad 2011]
Specific activity in Homo sapiens: 8.6 µmol/min/mg (enzyme form E6.6) [Ryzlak 1988]; 13 µmol/min/mg (enzyme form E6.8) [Ryzlak 1988]; 158 µmol/min/mg (enzyme form E8.5) [Ryzlak 1988]; 620 µmol/min/mg (enzyme form E9.0) [Ryzlak 1988]; 68.1 µmol/min/mg (enzyme from liver) [Heinz 1982]; 98 µmol/min/mg [Wang 1980]; 62 µmol/min/mg [Shchutskaya 2008]; 1.1 µmol/min/mg (pH 8.5, 25°C) [Mountassif 2009]; 45 µmol/min/mg (purified recombinant truncated enzyme mutant dN-GAPDS, pH 8.9, 20°C, oxidation of D-glyceraldehyde 3-phosphate) [Kuravsky 2014, Kuravsky 2015]; 46 µmol/min/mg (purified recombinant truncated enzyme mutant dN-GAPDS P213A, pH 8.9, 20°C, oxidation of D-glyceraldehyde 3-phosphate) [Kuravsky 2014]; 47 µmol/min/mg (purified recombinant truncated enzyme mutant dN-GAPDS P111A, pH 8.9, 20°C, oxidation of D-glyceraldehyde 3-phosphate) [Kuravsky 2014]; 47 µmol/min/mg (purified recombinant truncated enzyme mutant dN-GAPDS P164A, pH 8.9, 20°C, oxidation of D-glyceraldehyde 3-phosphate) [Kuravsky 2014]; 47 µmol/min/mg (purified recombinant truncated enzyme mutant dN-GAPDS P326A, pH 8.9, 20°C, oxidation of D-glyceraldehyde 3-phosphate) [Kuravsky 2014]; 50 µmol/min/mg (purified recombinant truncated enzyme mutant dN-GAPDS P157A, pH 8.9, 20°C, oxidation of D-glyceraldehyde 3-phosphate) [Kuravsky 2014]; 60 µmol/min/mg (purified recombinant truncated enzyme mutant dN-GAPDS E244Q, pH 8.9, 20°C, oxidation of D-glyceraldehyde 3-phosphate) [Kuravsky 2014, Kuravsky 2015]; 64 µmol/min/mg (purified recombinant truncated enzyme mutant dN-GAPDS E96Q, pH 8.9, 20°C, oxidation of D-glyceraldehyde 3-phosphate) [Kuravsky 2014, Kuravsky 2015]; 64 µmol/min/mg (purified recombinant truncated enzyme mutant dN-GAPDS P197A, pH 8.9, 20°C, oxidation of D-glyceraldehyde 3-phosphate) [Kuravsky 2014]; 92 µmol/min/mg (purified recombinant truncated enzyme mutant dN-GAPDS D311N, pH 8.9, 20°C, oxidation of D-glyceraldehyde 3-phosphate) [Kuravsky 2014, Kuravsky 2015]; 95 µmol/min/mg (purified recombinant wild-type enzyme, pH 8.9, 20°C, oxidation of D-glyceraldehyde 3-phosphate) [Kuravsky 2014, Kuravsky 2015]
Function in Homo sapiens: physiological function (GAPDH physically associates with DNA repair enzyme APE1. This interaction allows GAPDH to convert the oxidized species of APE1 to the reduced form, thereby reactivating its endonuclease activity to cleave abasic sites) [Azam 2008]; physiological function (downregulation of GAPDH using siRNA reduces both macrophage colony stimulating factor CSF-1 mRNA and protein levels, through destabilizing CSF-1 mRNA. CSF-1 mRNA half-lives are decreased by 50% in the presence of GAPDH siRNA. GAPDH associates with a large AU-rich containing regionof CSF-1) [Zhou 2008]; physiological function (GAPDH is a translational suppressor of angiotensin II type 1 receptor expression and mediates the effect of H2O2 on angiotensin II type 1 receptor mRNA) [Backlund 2009]; molecular docking simulation [Kishimoto 2016]; physiological function (the C-terminal domain of human host cell glyceraldehyde 3-phosphate dehydrogenase plays an important role in suppression of tRNALys3 packaging into human immunodeficiency virus type-1 particles. Human immunodeficiency virus type-1 (HIV-1) requires the packaging of human tRNALys3 as a primer for effective viral reverse transcription. The binding of human GAPDH to Pr55gag is important for the suppression mechanism, and residues Asp256, Lys260, Lys263 and Glu267 of GAPDH are essential for the suppression of tRNALys3 packaging. The C-terminal domain of GAPDH (151-335) interacts with both the matrix region (MA, 1-132) and capsid N-terminal domain (CANTD, 133-282)) [Kishimoto 2016]; possible existence of actin/active GAPDH dimer complexes similar to 3-phosphoglycerate kinase/active GAPDH dimer complexes [Arutyunova 2013]; physiological function (the significance of D-glyceraldehyde-3-phosphate dehydrogenase is not restricted to its pivotal glycolytic function. GAPDH localized in the nucleus can be involved in numerous processes: regulation of the length of telomeres, DNA repair, gene expression, and regulation of cyclin functions. GAPDH may act as a specific scaffold for cytoskeleton-associated proteins independently of its catalytic activity) [Arutyunova 2013]; evolution (both GAPDS and GAPD are homotetramers with the sequence identity of about 70%. They are encoded by different genes which have emerged after duplication of the original gene during the early evolution of chordates) [Kuravsky 2014]; evolution (both GAPDS and GAPD are homotetramers with the sequence identity of about 70%. They are encoded by different genes which have emerged after duplication of the original gene during the early evolution of chordates. The GAPDS gene is lost by most lineages, and specialized to a testis-specific protein in reptilians and mammals) [Kuravsky 2014]
Function in Homo sapiens: comparison of the sequences of muscle GAPD and sperm GAPDS isozymes reveals seven additional proline residues in the catalytic part of GAPDS [Kuravsky 2014]; sperm-specific glyceraldehyde-3-phosphate dehydrogenase, GAPDS, is stabilized by additional proline residues and an interdomain salt bridge. Residues P164, P326, and the interdomain salt bridge D311-H124 are significant for the enhanced stability of GAPDS. The salt bridge D311-H124 enhances stability of the active site of GAPDS at expense of the catalytic activity. Comparison of the sequences of muscle GAPD and sperm GAPDS isozymes reveals seven additional proline residues in the catalytic part of GAPDS [Kuravsky 2014]; metabolism (the enzyme is involved in glycolysis, the glycolytic conversion of glucose to pyruvic acid) [Maurer 2015]; physiological function (the enzyme is involved in glycolysis, the pathway plays an important role in tumor cells) [Maurer 2015]; malfunction (GAPDH knockdown abolishes cADPR-induced Ca2+ release. GAPDH knockdown markedly inhibits NPE-cADPR- or PALcIDPRE-induced cytosolic Ca2+ increase in Jurkat cells, RyR3-expressing HEK-293 cells, or human coronary artery smooth muscle cells. Washing saponin-treated cells with PBS abolishes cADPR-induced colocalization of GAPDH with ryanodine receptors, RyRs) [Zhang 2017]; physiological function (GAPDH plays essential role in glycolysis and gluconeogenesis as a housekeeping enzyme. Cyclic adenosine diphosphoribose (cADPR), an endogenous nucleotide derived from NAD+, mobilizes Ca2+ release from endoplasmic reticulum via ryanodine receptors (RyRs). cADPR interacts directly with enzyme GAPDH and induces the transient interaction between GAPDH and RyRs in vivo, without cADPR the interaction is weak. GAPDH is required for cADPR-mediated Ca2+ mobilization from endoplasmic reticulum via RyRs. cADPR-mediated Ca2+ signaling pathway is involved in a wide variety of cellular processes,1 e.g. abscisic acid signaling, calorie restriction in gut stem cell, circadian clock in plants, and long-term synaptic depression in hippocampus) [Zhang 2017]; physiological function (glyceraldehyde-3-phosphate dehydrogenase (GAPDH) is a glycolytic enzyme that catalyzes the conversion of glyceraldehyde 3-phosphate to 1,3-diphosphoglycerate. Glyceraldehyde-3-phosphate dehydrogenase (GAPDH) has a non-catalytic (thus a noncanonical) role in inducing mitochondrial elimination under oxidative stress. Phosphorylation of GAPDH by delta protein kinase C (deltaPKC) inhibits the GAPDH-dependent mitochondrial elimination. deltaPKC phosphorylation of GAPDH correlates with increased cell injury following oxidative stress, suggesting that inhibiting GAPDH phosphorylation decreases cell injury) [Qvit 2016]
Function in Homo sapiens: evolution (cellular glyceraldehyde-3-phosphate dehydrogenase (GAPDH) is a phylogenetically conserved, ubiquitous enzyme) [Kunjithapatham 2015]; physiological function (cellular glyceraldehyde-3-phosphate dehydrogenase (GAPDH) is a phylogenetically conserved, ubiquitous enzyme that plays an indispensable role in energy metabolism. The extracellular GAPDH in human serum is a multimeric, high-molecular-weight, yet glycolytically active enzyme, the enzymatic function of serum GAPDH remained unaffected by the multimers) [Kunjithapatham 2015]; malfunction (GAPDHS inhibitor effects on sperm motility and metabolism, overview) [Danshina 2016]; detailed structural comparisons of sperm-specific glyceraldehyde 3-phosphate dehydrogenase, spermatogenic (GAPDHS) and the somatic glyceraldehyde 3-phosphate dehydrogenase (GAPDH) isozyme of mouse and human, homology modeling of human and mouse GAPDH and GAPDHS isozymes, and binding sites for GAP and NAD+, determined by reference to structures PDB 1DC4 and 1DC6 and crystal structure of Palinurus versicolor GAPDH, PDB ID 1CRW, overview [Danshina 2016]; evolution (the sequence of the isozyme uracil-DNA glycosylase, UDG polypeptide (331 amino acids), differs from the sequence of classical GAPDH (335 amino acids) by the substitution of the residues 194-213 and the deletion of the residues 328-330. The amino acid sequence of the GAPDH isoform UDG because of its activity is hardly connected with alternative splicing of GAPDH pre-mRNA. The UDG region with the altered amino acids 194-213 is situated within the exon far from its boundaries. It appears to be a result of the single-nucleotide deletion in the GAPDH gene exon, causing the shift of the reading frame. Downstream to this region, there is theadditional deletion of 2 nucleotides in the UDG sequence, leading to restoration of the initial reading frame. The observed discrepancies in the sequences of these proteins are likely due to a sequencing error. Interestingly, the altered region belongs to the GAPDH glyceraldehyde-3-phosphate-binding site not participating in DNA binding) [Kosova 2015]; physiological function (apurinic/apyrimidinic (AP) sites are some of the most frequent DNA damages and the key intermediates of base excision repair. Certain proteins can interact with the deoxyribose of the AP site to form a Schiff base, which can be stabilized by NaBH4 treatment. The enzyme interacts with single-stranded AP DNA and AP DNA duplex with both 5' and 3' dangling ends. The protein forming this adduct is an isoform of glyceraldehyde-3-phosphate dehydrogenase called uracil-DNA glycosylase. GAPDH, at least partially, is covalently linked with the AP site by a mechanism other than the Schiff base formation. In spite of the ability to form a Schiff-base intermediate with the deoxyribose of the AP site, GAPDH does not display the AP lyase activity. In addition, along with the borohydride-dependent adducts with AP DNAs containing single-stranded regions, GAPDH was also shown to form the stable borohydride-independent crosslinks with these AP DNAs. GAPDH crosslinks preferentially to AP DNAs cleaves via the beta-elimination mechanism (spontaneously or by AP lyases) as compared to DNAs containing the intact AP site. The level of GAPDH-AP DNA adduct formation depends on oxidation of the protein SH-groups. Disulfide bond reduction in GAPDH leads to the loss of its ability to form the adducts with AP DNA) [Kosova 2015]
Function in Homo sapiens: metabolism (GAPDH not only catalyses the sixth step of glycolysis, but is also implicated in multiple nonmetabolic processes. Glycolytic flux controls D-serine synthesis through glyceraldehyde-3-phosphate dehydrogenase in astrocytes. Astrocytic energy metabolism controls D-serine production, thereby influencing glutamatergic neurotransmission in the hippocampus, overview. Involvement of glycolysis in modulating D-serine levels) [Suzuki 2015]; the enzyme's catalytic domain interrupts interacting sites in the NAD+-binding domain of GAPDH [Suzuki 2015]; physiological function (glycolytic flux controls D-serine synthesis through glyceraldehyde-3-phosphate dehydrogenase in astrocytes. D-Serine production in astrocytes is modulated by the interaction between the D-serine synthetic enzyme serine racemase (SRR) and a glycolytic enzyme, glyceraldehyde 3-phosphate dehydrogenase (GAPDH). In primary cultured astrocytes, glycolysis activity is negatively correlated with D-serine level. SRR interacts directly with GAPDH, and activation of glycolysis augments this interaction. GAPDH suppresses SRR activity by direct binding to GAPDH and through NADH, a product of GAPDH. NADH allosterically inhibits the activity of SRR by promoting the disassociation of ATP from SRR) [Suzuki 2015]; physiological function (glyceraldehyde-3-phosphate dehydrogenase-spermatogenic protein, GAPDHS, is a sperm-specific glycolytic enzyme involved in energy production during spermatogenesis and sperm motility) [Margaryan 2015]; malfunction (knockdown of GAPDHS in uveal melanoma (UM) cell lines hinders glycolysis by decreasing glucose uptake, lactate production, ATP generation, cell growth and proliferation. Conversely, overexpression of GAPDHS promotes glycolysis, cell growth and proliferation. Transcription factor SOX10 knockdown reduces the activation of GAPDHS, leading to an attenuated malignant phenotype, and SOX10 overexpression promotes the activation of GAPDHS, leading to an enhanced malignant phenotype. Mechanistically, SOX10 exerts its function by binding to the promoter of GAPDHS to regulate its expression. Importantly, SOX10 abrogation suppresses in vivo tumor growth and proliferation) [Ding 2021]; metabolism (enzyme GAPDHS is essential in glycolysis) [Ding 2021]; physiological function (sperm-specific glyceraldehyde-3-phosphate dehydrogenase (GAPDHS) switches glyceraldehyde-3-phosphate to 1,3-bisphosphoglycerate by coupling with the reduction of NAD+ to NADH. The sperm-specific glycolysis enzyme is regulated by transcription factor SOX10 to promote uveal melanoma (UM) tumorigenesis. GAPDHS, which is regulated by SOX10, controls glycolysis and contributes to UM tumorigenesis. GAPDHS is involved in regulating the Warburg effect in UM cells. GAPDHS serves as a functional target gene in SOX10-mediated tumor proliferation and glycolysis in UM) [Ding 2021]
Function in Homo sapiens: denatured GAPDH, in contrast to the native enzyme, interacts with the bacterial chaperonin GroEL and beta-amyloid peptide 1-42 [Barinova 2017]; physiological function (glyceraldehyde-3-phosphate dehydrogenase (GAPDH) is a glycolytic enzyme, whose main role is to provide energy for different cellular functions. Also the enzyme appears to be involved in numerous cell processes that have no relation to glycolysis) [Barinova 2017]
Expression in Homo sapiens: up-regulated (24 h after irradiation at 5 gray, nuclear GAPDH levels increase 2.6fold, whereas total GAPDH increases only 1.2fold. Knockdown of GAPDH by siRNA leads to sensitization to X-ray-induced cell death) [Lu 2008]; down-regulated (GAPDH-small interfering RNA knockdown sensitizes the cells to methyl methane sulfonate and bleomycin, which generate lesions that are repaired by APE1, but cells show normal sensitivity to 254-nm UV. GAPDH knockdown cells exhibit an increased level of spontaneous abasic sites in the genomic DNA as a result of diminished APE1 endonuclease activity) [Azam 2008]; up-regulated (SOX10 modulates GAPDHS expression by binding to the promoter. Transcription factor SOX10 knockdown reduces the activation of GAPDHS, leading to an attenuated malignant phenotype, and SOX10 overexpression promotes the activation of GAPDHS, leading to an enhanced malignant phenotype) [Ding 2021]
Localisation in Homo sapiens: plasma membrane [Rogalski 1989]; mitochondrion (enzyme form E6.8, E8.5 and E9.0) [Ryzlak 1988]; the subcellular localization of enzyme form E6.6 is uncertain [Ryzlak 1988]; membrane (isolated from human erytrocyt ghosts) [Wang 1980, Eby 1979]; cytoplasm [Mazzola 2003, Mazzola 2005, Kim 2007a, Shchutskaya 2008]; membrane [Mazzola 2003, Mazzola 2005, Omodeo Sale 2005, Sojar 2005, Carujo 2006]; nucleus (minor amounts) [Mazzola 2003]; nucleus [Mazzola 2005, Carujo 2006, Kim 2007a, Kuravsky 2007, Loecken 2008, Demarse 2009]; cytosol [Omodeo Sale 2005, Sojar 2005, Carujo 2006, Wu 2007, Omodeo-Sale 2007, Kuravsky 2007, Demarse 2009, Qvit 2016, Ding 2021]; cytosol (protein complex containing GAPDH and androgen receptor in the cytosol) [Harada 2007]; nucleus (protein complex containing GAPDH and androgen receptor in the nucleus) [Harada 2007]; cytosol (GAPDH colocalizes with viral RNA-dependentRNA polymerase in cells infected with Japanese encephalitis virus. GAPDH remains relatively constant in the cytosol, while increasing at 12 to 24 hours postinfection and decreasing at 36 hours postinfection in the nuclear fraction of infected cells. There is no direct protein-protein interaction; instead, GAPDH binds to the 3' termini of plus- and minus-strand RNAs of Japanese encephalitis virus. GAPDH binds to the minus-strand more efficiently than to the plus-strand of Japanese encephalitis virus RNAs) [Yang 2009]; nucleus (GAPDH colocalizes with viral RNA-dependentRNA polymerase in cells infected with Japanese encephalitis virus. GAPDH remains relatively constant in the cytosol, while increasing at 12 to 24 hours postinfection and decreasing at 36 hours postinfection in the nuclear fraction of infected cells. There is no direct protein-protein interaction; instead, GAPDH binds to the 3' termini of plus- and minus-strand RNAs of Japanese encephalitis virus. GAPDH binds to the minus-strand more efficiently than to the plus-strand of Japanese encephalitis virus RNAs) [Yang 2009]; actin filament (specific interaction of actin with non-native GAPDH, i.e. dimers, monomers, the denatured forms of GAPDH) [Arutyunova 2013]; cytoplasm (predominantly cytoplasmic localization of tetrameric native form GAPDH within HeLa cells) [Arutyunova 2013]; immunohistochemic analysis of subcellular enzyme localization [Arutyunova 2013]; nucleus (non-native GAPDH is unevenly distributed within the nuclei) [Arutyunova 2013]; flagellum (GAPDS is an insoluble protein that is attached to the cytoskeleton of the sperm flagellum via the N-terminus) [Kuravsky 2015]
Localisation in Homo sapiens: mitochondrion [Qvit 2016]; extracellular (extracellular GAPDH in human serum is a multimeric, high-molecular-weight, yet glycolytically active enzyme. The enzyme is secreted) [Kunjithapatham 2015]; nucleus (isozyme uracil-DNA glycosylase localizes in the nucleus as a monomer, UDG, or a dimer (RNA-binding form), but not in the native tetrameric form) [Kosova 2015]

Enzyme: EC 1.2.1.12: glyceraldehyde-3-phosphate dehydrogenase (phosphorylating).

References:
[Lambeir 1991] Lambeir, A.M.; Loiseau, A.M.; Kuntz, D.A.; Vellieux, F.M.; Michels, P.A.M.; Opperdoes, F.R. The cytosolic and glycosomal glyceraldehyde-3-phosphate dehydrogenase from Trypanosoma brucei. Kinetic properties and comparison with homologous enzymes (1991), Eur. J. Biochem., 198, 429-435.
[Rogalski 1989] Rogalski, A.A.; Steck, T.L.; Waseem, A. Association of glyceraldehyde-3-phosphate dehydrogenase with the plasma membrane of the intact human red blood cell (1989), J. Biol. Chem., 264, 6438-6446.
[Ryzlak 1988] Ryzlak, M.T.; Pietruszko, R. Heterogeneity of glyceraldehyde-3-phosphate dehydrogenase from human brain (1988), Biochim. Biophys. Acta, 954, 309-324.
[Heinz 1982] Heinz, F.; Freimueller, B. Glyceraldehyde-3-phosphate dehydrogenase from human tissues (1982), Methods Enzymol., 89, 301-305.
[Wang 1980] Wang, C.S.; Alaupovic, P. Glyceraldehyde-3-phosphate dehydrogenase from human erythrocyte membranes. Kinetic mechanism and competitive substrate inhibition by glyceraldehyde 3-phosphate (1980), Arch. Biochem. Biophys., 205, 136-145.
[Eby 1979] Eby, D.; Kirtley, M.E. Isolation and characterization of glyceraldehyde-3-phosphate dehydrogenase from human erythrocyte membranes (1979), Arch. Biochem. Biophys., 198, 608-613.
[Mazzola 2003] Mazzola, J.L.; Sirover, M.A. Subcellular localization of human glyceraldehyde-3-phosphate dehydrogenase is independent of its glycolytic function (2003), Biochim. Biophys. Acta, 1622, 50-56.
[Mazzola 2005] Mazzola, J.L.; Sirover, M.A. Aging of human glyceraldehyde-3-phosphate dehydrogenase is dependent on its subcellular localization (2005), Biochim. Biophys. Acta, 1722, 168-174.
[Omodeo Sale 2005] Omodeo Sale, F.; Vanzulli, E.; Caielli, S.; Taramelli, D. Regulation of human erythrocyte glyceraldehyde-3-phosphate dehydrogenase by ferriprotoporphyrin IX (2005), FEBS Lett., 579, 5095-5099.
[Sojar 2005] Sojar, H.T.; Genco, R.J. Identification of glyceraldehyde-3-phosphate dehydrogenase of epithelial cells as a second molecule that binds to Porphyromonas gingivalis fimbriae (2005), FEMS Immunol. Med. Microbiol., 45, 25-30.
[Carujo 2006] Carujo, S.; Estanyol, J.M.; Ejarque, A.; Agell, N.; Bachs, O.; Pujol, M.J. Glyceraldehyde 3-phosphate dehydrogenase is a SET-binding protein and regulates cyclin B-cdk1 activity (2006), Oncogene, 25, 4033-4042.
[Wu 2007] Wu, J.; Lin, F.; Qin, Z. Sequestration of glyceraldehyde-3-phosphate dehydrogenase to aggregates formed by mutant huntingtin (2007), Acta Biochim. Biophys. Sin. (Shanghai), 39, 885-890.
[Kim 2007a] Kim, S.; Lee, J.; Kim, J. Regulation of oncogenic transcription factor hTAF(II)68-TEC activity by human glyceraldehyde-3-phosphate dehydrogenase (GAPDH) (2007), Biochem. J., 404, 197-206.
[Omodeo-Sale 2007] Omodeo-Sale, F.; Cortelezzi, L.; Riva, E.; Vanzulli, E.; Taramelli, D. Modulation of glyceraldehyde 3 phosphate dehydrogenase activity and tyr-phosphorylation of Band 3 in human erythrocytes treated with ferriprotoporphyrin IX (2007), Biochem. Pharmacol., 74, 1383-1389.
[Kuravsky 2007] Kuravsky, M.L.; Muronetz, V.I. Somatic and sperm-specific isoenzymes of glyceraldehyde-3-phosphate dehydrogenase: comparative analysis of primary structures and functional features (2007), Biochemistry, 72, 744-749.
[Shchutskaya 2008] Shchutskaya, Y.Y.; Elkina, Y.L.; Kuravsky, M.L.; Bragina, E.E.; Schmalhausen, E.V. Investigation of glyceraldehyde-3-phosphate dehydrogenase from human sperms (2008), Biochemistry, 73, 185-191.
[Loecken 2008] Loecken, E.M.; Guengerich, F.P. Reactions of glyceraldehyde 3-phosphate dehydrogenase sulfhydryl groups with bis-electrophiles produce DNA-protein cross-links but not mutations (2008), Chem. Res. Toxicol., 21, 453-458.
[Harada 2007] Harada, N.; Yasunaga, R.; Higashimura, Y.; Yamaji, R.; Fujimoto, K.; Moss, J.; Inui, H.; Nakano, Y. Glyceraldehyde-3-phosphate dehydrogenase enhances transcriptional activity of androgen receptor in prostate cancer cells (2007), J. Biol. Chem., 282, 22651-22661.
[Mountassif 2009] Mountassif, D.; Baibai, T.; Fourrat, L.; Moutaouakkil, A.; Iddar, A.; El Kebbaj, M.S.; Soukri, A. Immunoaffinity purification and characterization of glyceraldehyde-3-phosphate dehydrogenase from human erythrocytes (2009), Acta Biochim. Biophys. Sin. (Shanghai), 41, 399-406.
[Patra 2009] Patra, S.; Ghosh, S.; Bera, S.; Roy, A.; Ray, S.; Ray, M. Molecular characterization of tumor associated glyceraldehyde-3-phosphate dehydrogenase (2009), Biochemistry (Moscow), 74, 717-727.
[Lu 2008] Lu, J.; Suzuki, T.; Lu, S.; Suzuki, N. Involvement of glyceraldehyde-3-phosphate dehydrogenase in the X-Ray resistance of HeLa cells (2008), Biosci. Biotechnol. Biochem., 72, 2432-2435.
[Azam 2008] Azam, S.; Jouvet, N.; Jilani, A.; Vongsamphanh, R.; Yang, X.; Yang, S.; Ramotar, D. Human glyceraldehyde-3-phosphate dehydrogenase plays a direct role in reactivating oxidized forms of the DNA repair enzyme APE1 (2008), J. Biol. Chem., 283, 30632-30641.
[Yang 2009] Yang, S.; Liu, M.; Tien, C.; Chou, S.; Chang, R. Glyceraldehyde-3-phosphate dehydrogenase (GAPDH) interaction with 3 ends of Japanese encephalitis virus RNA and colocalization with the viral NS5 protein (2009), J. Biomed. Sci., 16, 40.
[Demarse 2009] Demarse, N.A.; Ponnusamy, S.; Spicer, E.K.; Apohan, E.; Baatz, J.E.; Ogretmen, B.; Davies, C. Direct binding of glyceraldehyde 3-phosphate dehydrogenase to telomeric DNA protects telomeres against chemotherapy-induced rapid degradation (2009), J. Mol. Biol., 394, 789-803.
[Zhou 2008] Zhou, Y.; Yi, X.; Stoffer, J.B.; Bonafe, N.; Gilmore-Hebert, M.; McAlpine, J.; Chambers, S.K. The multifunctional protein glyceraldehyde-3-phosphate dehydrogenase is both regulated and controls colony-stimulating factor-1 messenger RNA stability in ovarian cancer (2008), Mol. Cancer Res., 6, 1375-1384.
[Backlund 2009] Backlund, M.; Paukku, K.; Daviet, L.; De Boer, R.A.; Valo, E.; Hautaniemi, S.; Kalkkinen, N.; Ehsan, A.; Kontula, K.K.; Lehtonen, J.Y. Posttranscriptional regulation of angiotensin II type 1 receptor expression by glyceraldehyde 3-phosphate dehydrogenase (2009), Nucleic Acids Res., 37, 2346-2358.
[Chaikuad 2011] Chaikuad, A.; Shafqat, N.; Al-Mokhtar, R.; Cameron, G.; Clarke, A.R.; Brady, R.L.; Oppermann, U.; Frayne, J.; Yue, W.W. Structure and kinetic characterization of human sperm-specific glyceraldehyde-3-phosphate dehydrogenase, GAPDS (2011), Biochem. J., 435, 401-409.
[Guido 2010] Guido, R.; Cardoso, C.; De Moraes, M.; Andricopulo, A.; Cass, Q.; Oliva, G. Structural insights into the molecular basis responsible for the effects of immobilization on the kinetic parameters of glyceraldehyde-3-phosphate dehydrogenase from Trypanosoma cruzi and human (2010), J. Braz. Chem. Soc., 21, 1845-1853.
[Kishimoto 2016] Kishimoto, N.; Onitsuka-Kishimoto, A.; Iga, N.; Takamune, N.; Shoji, S.; Misumi, S. The C-terminal domain of glyceraldehyde 3-phosphate dehydrogenase plays an important role in suppression of tRNALys3 packaging into human immunodeficiency virus type-1 particles (2016), Biochem. Biophys. Rep., 8, 325-332 .
[Arutyunova 2013] Arutyunova, E.I.; Domnina, L.V.; Chudinova, A.A.; Makshakova, O.N.; Arutyunov, D.Y.; Muronetz, V.I. Localization of non-native D-glyceraldehyde-3-phosphate dehydrogenase in growing and apoptotic HeLa cells (2013), Biochemistry (Moscow), 78, 91-95 .
[Kuravsky 2014] Kuravsky, M.; Barinova, K.; Marakhovskaya, A.; Eldarov, M.; Semenyuk, P.; Muronetz, V.; Schmalhausen, E. Sperm-specific glyceraldehyde-3-phosphate dehydrogenase is stabilized by additional proline residues and an interdomain salt bridge (2014), Biochim. Biophys. Acta, 1844, 1820-1826 .
[Kuravsky 2015] Kuravsky, M.L.; Barinova, K.V.; Asryants, R.A.; Schmalhausen, E.V.; Muronetz, V.I. Structural basis for the NAD binding cooperativity and catalytic characteristics of sperm-specific glyceraldehyde-3-phosphate dehydrogenase (2015), Biochimie, 115, 28-34 .
[Maurer 2015] Maurer, J.; Bovo, F.; Gomes, E.; Loureiro, H.; Stevan, F.; Zawadzki-Baggio, S.; Nakano, M. Kinetic data of D-glyceraldehyde-3-phosphate dehydrogenase from HeLa cells (2015), Curr. Enzyme Inhib., 11, 124-131 .
[Zhang 2017] Zhang, K.; Sun, W.; Huang, L.; Zhu, K.; Pei, F.; Zhu, L.; Wang, Q.; Lu, Y.; Zhang, H.; Jin, H.; Zhang, L.H.; Zhang, L.; Yue, J. Identifying glyceraldehyde 3-phosphate dehydrogenase as a cyclic adenosine diphosphoribose binding protein by photoaffinity protein-ligand labeling approach (2017), J. Am. Chem. Soc., 139, 156-170 .
[Qvit 2016] Qvit, N.; Joshi, A.U.; Cunningham, A.D.; Ferreira, J.C.; Mochly-Rosen, D. Glyceraldehyde-3-phosphate dehydrogenase (GAPDH) protein-protein interaction inhibitor reveals a non-catalytic role for GAPDH oligomerization in cell death (2016), J. Biol. Chem., 291, 13608-13621 .
[Kunjithapatham 2015] Kunjithapatham, R.; Geschwind, J.F.; Devine, L.; Boronina, T.N.; OMeally, R.N.; Cole, R.N.; Torbenson, M.S.; Ganapathy-Kanniappan, S. Occurrence of a multimeric high-molecular-weight glyceraldehyde-3-phosphate dehydrogenase in human serum (2015), J. Proteome Res., 14, 1645-1656 .
[Danshina 2016] Danshina, P.; Qu, W.; Temple, B.; Rojas, R.; Miley, M.; Machius, M.; Betts, L.; OBrien, D. Structural analyses to identify selective inhibitors of glyceraldehyde 3-phosphate dehydrogenase-S, a sperm-specific glycolytic enzyme (2016), Mol. Hum. Reprod., 22, 410-426 .
[Kosova 2015] Kosova, A.A.; Khodyreva, S.N.; Lavrik, O.I. Glyceraldehyde-3-phosphate dehydrogenase (GAPDH) interacts with apurinic/apyrimidinic sites in DNA (2015), Mutat. Res., 779, 46-57 .
[Suzuki 2015] Suzuki, M.; Sasabe, J.; Miyoshi, Y.; Kuwasako, K.; Muto, Y.; Hamase, K.; Matsuoka, M.; Imanishi, N.; Aiso, S. Glycolytic flux controls D-serine synthesis through glyceraldehyde-3-phosphate dehydrogenase in astrocytes (2015), Proc. Natl. Acad. Sci. USA, 112, E2217-E2224 .
[Margaryan 2015] Margaryan, H.; Dorosh, A.; Capkova, J.; Manaskova-Postlerova, P.; Philimonenko, A.; Hozak, P.; Peknicova, J. Characterization and possible function of glyceraldehyde-3-phosphate dehydrogenase-spermatogenic protein GAPDHS in mammalian sperm (2015), Reprod. Biol. Endocrinol., 13, 15 .
[Ding 2021] Ding, X.; Wang, L.; Chen, M.; Wu, Y.; Ge, S.; Li, J.; Fan, X.; Lin, M. Sperm-specific glycolysis enzyme glyceraldehyde-3-phosphate dehydrogenase regulated by transcription factor SOX10 to promote uveal melanoma tumorigenesis (2021), Front. Cell Dev. Biol., 9, 610683 .
[Barinova 2017] Barinova, K.V.; Eldarov, M.A.; Khomyakova, E.V.; Muronetz, V.I.; Schmalhausen, E.V. Isolation of recombinant human untagged glyceraldehyde-3-phosphate dehydrogenase from E.coli producer strain (2017), Protein Expr. Purif., 137, 1-6 .